Rabggtb: innate immunity interactions
Curated in InnateDB. Organism: Mus musculus.

- Complex of 291 interactors (physical association; G3bp1 rna, Mug1 rna, Sepsecs rna, Kif24 rna, Rtn3 rna, Tmem210 rna, Bpifb5 rna, Bcas1 rna, Mamld1 rna, 4933411K16Rik rna, Mfge8 rna, Tead3 rna, Cope rna, P4htm rna, Dnttip1 rna, Rab11fip2 rna, Dnajc10 rna, Src rna, Fbxo28 rna, Fstl4 rna, Mrpl15 rna, Zc3h10 rna, Mob3b rna, Mt4 rna, Bdkrb1 rna, Hmox1 rna, 6030452D12Rik rna, Ubr3 rna, Ikbke rna, Ctnna1 rna, Dcaf7 rna, Kndc1 rna, Camk1g rna, Dcaf5 rna, Hira rna, Ranbp2 rna, Kpnb1 rna, Mink1 rna, BC025446 rna, 1700019G17Rik rna, Ddx17 rna, Taar9 rna, Pgf rna, Mapk8ip2 rna, Rps2 rna, Slc25a4 rna, Chid1 rna, Slc25a1 rna, Pycrl rna, Tmprss3 rna, Gm6460 rna, Draxin rna, Tnxb rna, Fus rna, Rangap1 rna, Stk17b rna, Gtpbp6 rna, Fgfr4 rna, Miox rna, 2310061C15Rik rna, Tnrc6c rna, Nlrc5 rna, Epn1 rna, Dlst rna, Neu1 rna, Asb13 rna, Rere rna, Luc7l2 rna, Srsf1 rna, Ccnc rna, Ebf4 rna, Chd4 rna, Mknk2 rna, Hadh rna, Scarf2 rna, 2310036O22Rik rna, Acsf2 rna, Cxcr4 rna, Ddi2 rna, Mtch2 rna, Zfp692 rna, Ifngr2 rna, March6 rna, Rundc3a rna, Snhg3 rna, Kpna2 rna, Sox15 rna, BC005537 rna, Hdac10 rna, Pcsk7 rna, Npm3 rna, Pfkl rna, Gabarap rna, Serpina10 rna, Ddx51 rna, Sdk2 rna, Csnk1g2 rna, Pi4ka rna, Rnf115 rna, Sumo3 rna, Gnpat rna, Masp2 rna, Tbrg4 rna, Vamp2 rna, Sdf2l1 rna, Alg9 rna, Cth rna, Parvg rna, Tssk5 rna, Sh3rf1 rna, Zranb2 rna, Sec24c rna, Recql5 rna, Psmd6 rna, Parl rna, Rsl24d1 rna, Rnf5 rna, Mdn1 rna, Rab4b rna, Rexo1 rna, Thumpd3 rna, Atp13a2 rna, Pou2af1 rna, Timm23 rna, Chd3 rna, Tmbim6 rna, Ifrd2 rna, Srsf5 rna, Gnas rna, Smg5 rna, Hnrnpab rna, Mal rna, Pex19 rna, Srpr rna, Rnf4 rna, Olfr1163 rna, Traf2 rna, Bap1 rna, Aspa rna, Shisa5 rna, Acaca rna, Ddx50 rna, Olfr684 rna, Rbx1 rna, Coq6 rna, Dtnb rna, Eif4g1 rna, Morc2a rna, Opn5 rna, Anapc2 rna, Lrrc33 rna, Rabggtb rna, Pdia6 rna, Tcf3 rna, Glt8d1 rna, Wdr61 rna, Inhbb rna, Adnp2 rna, Ilf3 rna, Ubp1 rna, Ranbp3 rna, R3hdm1 rna, Mcm7 rna, Xrn2 rna, Hiat1 rna, Mcm4 rna, Pa2g4 rna, P2rx4 rna, Dand5 rna, Slc29a1 rna, Elovl1 rna, Ccna2 rna, Rbm38 rna, Dtymk rna, Appbp2 rna, ORF61 rna, Mef2d rna, Mkrn1 rna, Tkt rna, Ddx49 rna, Dgkz rna, Amy1 rna, Nat10 rna, Ankzf1 rna, Cabin1 rna, Ptp4a2 rna, Lactb2 rna, Pml rna, Imp3 rna, Polr2d rna, Bst2 rna, Emd rna, 2010204K13Rik rna, D4Wsu53e rna, Lrrc71 rna, Rcl1 rna, Arhgap23 rna, Ahcy rna, Bhlhe40 rna, Cyb5r1 rna, Bag3 rna, Ivns1abp rna, Lphn1 rna, Ak2 rna, Spcs3 rna, Tug1 rna, Nedd8 rna, B4galt1 rna, Pitpnm2 rna, 2410001C21Rik rna, Actc1 rna, Rasal1 rna, Rnf123 rna, TDPOZ1 rna, 1300001I01Rik rna, Xrcc6bp1 rna, Rer1 rna, Cyb5b rna, Pcnp rna, Stmn1 rna, Nup62 rna, Gna11 rna, Ncapd2 rna, Dpp7 rna, Vipas39 rna, Arfgap1 rna, Cd72 rna, Mll2 rna, Klhdc2 rna, Mll3 rna, Rmnd1 rna, 2810008D09Rik rna, Wdr77 rna, Slc35c2 rna, Tlk2 rna, Pdcd6 rna, Irf3 rna, Rgl2 rna, Rrnad1 rna, Clk1 rna, BC005624 rna, Zcchc17 rna, Fermt3 rna, Dync1li1 rna, Ing4 rna, Ace rna, Mettl22 rna, Tef rna, Dnaja3 rna, Pafah1b3 rna, Pdcd11 rna, Atp2a1 rna, Sall1 rna, Ctsa rna, Atg4d rna, Rbm6 rna, Slc25a12 rna, Psmb7 rna, Dctn2 rna, Ino80 rna, Chtop rna, Fbxl3 rna, Bmi1 rna, Csnk1d rna, Arl1 rna, Clcn4-2 rna, Tuba3a rna, Oxct1 rna, Trim25 rna, Tbc1d23 rna, Pnp rna, Mbtd1 rna, Trim11 rna, Akt3 rna, Kif1c rna, Prpsap1 rna, Smap2 rna, Larp1 rna, Olfr456 rna, Supt4h1 rna, Spata2 rna, Uhrf1bp1l rna, Sae1 rna). rna immunoprecipitation, B cell, spleen, PMID 23553835